Organism: Porphyromonas gingivalis (strain ATCC BAA-308 / W83)

Sub-pathway: 5-amino-1-(5-phospho-D-ribosyl)imidazole-4-carboxamide from 5-amino-1-(5-phospho-D-ribosyl)imidazole-4-carboxylate
Step 1 of 2: Phosphoribosylaminoimidazole-succinocarboxamide synthase, gene purC (PG_0976), UniProt Q7MVR8, EC 6.3.2.6
  5-amino-1-(5-phospho-D-ribosyl)imidazole-4-carboxylate + L-aspartate + ATP = (2S)-2-[5-amino-1-(5-phospho-beta-D-ribosyl)imidazole-4-carboxamido]succinate + ADP + phosphate + 2 H(+) [RHEA:22628]
  Evidence for the pathway: by sequence model

Pathway: IMP biosynthesis via de novo pathway (purine metabolism) in Porphyromonas gingivalis (strain ATCC BAA-308 / W83).
